(2E,4E)-tetradecadienoyl-CoA = (3E,5Z)-tetradecadienoyl-CoA
Rhea reaction RHEA:47468

Left side:
- (2E,4E)-tetradecadienoyl-CoA [(2E,4E)-tetradecadienoyl-CoA(4−)]: CHEBI:87712; formula C35H54N7O17P3S, charge -4; SMILES CCCCCCCCC/C=C/C=C/C(=O)SCCNC(=O)CCNC(=O)[C@H](O)C(C)(C)COP(=O)([O-])OP(=O)([O-])OC[C@H]1O[C@@H](n2cnc3c(N)ncnc32)[C@H](O)[C@@H]1OP(=O)([O-])[O-]
Right side:
- (3E,5Z)-tetradecadienoyl-CoA [(3E,5Z)-tetradecadienoyl-CoA(4−)]: CHEBI:71586; formula C35H54N7O17P3S, charge -4; SMILES CCCCCCCC/C=C\C=C\CC(=O)SCCNC(=O)CCNC(=O)[C@H](O)C(C)(C)COP(=O)([O-])OP(=O)([O-])OC[C@H]1O[C@@H](n2cnc3c(N)ncnc32)[C@H](O)[C@@H]1OP(=O)([O-])[O-]
Reaction SMILES (left to right): CCCCCCCCC/C=C/C=C/C(=O)SCCNC(=O)CCNC(=O)[C@H](O)C(C)(C)COP(=O)([O-])OP(=O)([O-])OC[C@H]1O[C@@H](N2C=NC3=C2N=CN=C3N)[C@H](O)[C@@H]1OP(=O)([O-])[O-]>>CCCCCCCC/C=C\C=C\CC(=O)SCCNC(=O)CCNC(=O)[C@H](O)C(C)(C)COP(=O)([O-])OP(=O)([O-])OC[C@H]1O[C@@H](N2C=NC3=C2N=CN=C3N)[C@H](O)[C@@H]1OP(=O)([O-])[O-]
Status: approved, chemically balanced.
Gene Ontology function: GO:0051750 delta(3,5)-delta(2,4)-dienoyl-CoA isomerase activity
Specific form of: a (3E,5Z)-dienoyl-CoA = a (2E,4E)-(5,6-saturated)-dienoyl-CoA (RHEA:45240)

Enzymes curated in Swiss-Prot (3 proteins, 3 organisms):
- Homo sapiens (Human): ECH1, Delta(3,5)-Delta(2,4)-dienoyl-CoA isomerase, mitochondrial (Q13011; physiological direction right-to-left; curator inference; PMID:26474213)
- Mus musculus (Mouse): Ech1, Delta(3,5)-Delta(2,4)-dienoyl-CoA isomerase, mitochondrial (O35459; physiological direction right-to-left; by similarity)
- Rattus norvegicus (Rat): Ech1, Delta(3,5)-Delta(2,4)-dienoyl-CoA isomerase, mitochondrial (Q62651; physiological direction right-to-left; curator inference; PMID:11278886, PMID:9417087)
